Biosynthesis of lecanoric acid, orsellinic acid in Pseudevernia furfuracea

Organism: Pseudevernia furfuracea (NCBI taxon 136282)
Biosynthetic class: PKS
Locus: NKYQ01000004.1, positions 1336945-1348918. Evidence linking the locus to the compound: Heterologous expression
Annotation: completeness unknown, quality questionable, entry retired (Missing gene annotations).

Compounds
lecanoric acid: SMILES CC1=CC(=CC(=C1C(=O)OC2=CC(=C(C(=C2)C)C(=O)O)O)O)O; database ids npatlas:NPA021170
orsellinic acid: SMILES CC1=CC(=CC(=C1C(=O)O)O)O; database ids npatlas:NPA024876

References: PMID 34430202, doi:10.1016/j.mec.2021.e00172